Dock10 (MGI:MGI:2146320)
GO-CAM causal activity model. Organism: Mus musculus.

Annotated activities:
- Dock10 has guanyl-nucleotide exchange factor activity [direct assay: PMID 15710388]
- Dock10 has small GTPase binding; input Cdc42 [physical interaction: PMID 15710388]
- Dock10 has small GTPase binding; input Rhoj [physical interaction: PMID 15710388]